Transcription factor: Eif2ak2 (eukaryotic translation initiation factor 2-alpha kinase 2)
Species: Mus musculus
Database: TRRUST v2
Content: regulatory links found by sentence-based text mining and checked by hand

Repressed targets (1):
- Stat1 (signal transducer and activator of transcription 1): PMID 10231376
